A lipid-related gene of Arabidopsis thaliana (LIPID MAPS Proteome Database).

EC Number: 5.3.3.2
Summary: Encodes a protein with isopentenyl diphosphate:dimethylallyl diphosphate isomerase activity. There is genetic evidence that it functions in the mevalonate, but not the MEP biosynthetic pathway.
Catalytic Activity: Isopentenyl diphosphate = dimethylallyl diphosphate.
Cofactor: Name=Mg(2+); Xref=ChEBI:CHEBI:18420; Evidence={ECO:0000250}; Note=Binds 1 Mg(2+) ion per subunit. {ECO:0000250};
Function: Catalyzes the 1,3-allylic rearrangement of the homoallylic substrate isopentenyl (IPP) to its highly electrophilic allylic isomer, dimethylallyl diphosphate (DMAPP). {ECO:0000250}.
Pathway: Isoprenoid biosynthesis; dimethylallyl diphosphate biosynthesis; dimethylallyl diphosphate from isopentenyl diphosphate: step 1/1.
Pathway: Porphyrin-containing compound metabolism; chlorophyll biosynthesis.
Similarity: Belongs to the IPP isomerase type 1 family. {ECO:0000305}.
Similarity: Contains 1 nudix hydrolase domain. {ECO:0000255 PROSITE-ProRule:PRU00794}.
Subcellular Location: Plastid, chloroplast {ECO:0000305}.
KEGG pathways: Terpenoid backbone biosynthesis
Reactome pathways: Cholesterol biosynthesis
GO function: hydrolase activity (IEA); isopentenyl-diphosphate delta-isomerase activity (IEA); metal ion binding (IEA)
GO process: chlorophyll biosynthetic process (IEA); dimethylallyl diphosphate biosynthetic process (IEA); flower development (IMP); isoprenoid biosynthetic process (IEA); photosynthesis (IEA)
GO component: chloroplast (IDA); cytosol (IDA); mitochondrion (IDA)
Domains: Isopentenyl-diphosphate delta-isomerase, type 1; NUDIX hydrolase domain; NUDIX hydrolase domain-like

This is IPP2, Isopentenyl-diphosphate Delta-isomerase II (Arabidopsis thaliana).